MAPK signaling pathway
Gene Expression Profiling in Human High-Grade Astrocytomas. Zhongyu Liu, et al. Comp Funct Genomics. 2011;2011:245137. PMC3151497, Figure 3

MAPK signaling pathway. Red stars marks indicate dysregulated genes.

Candidate Homo sapiens genes, from OCR of the figure and alias matching: NGF, CR2, MPI, EGFR, GER, FOS, SRI, RAD1, MOS, MYC, JUND, ATF2, TNF, GCK, FAS, MAX, CD14, NLK, EGF
